# TULP3 (TUB like protein 3)

Organism: Homo sapiens
Source: CollecTRI2
Regulator class: candidate transcription cofactor
Content: signed links from curated resources and from text mining of abstracts (ExTRI2); counts in brackets are statements of an increase or a decrease

Activated targets (3):
- ARL13B (ARF like GTPase 13B): ExTRI2; PMID 34462398
- GPR161 (G protein-coupled receptor 161): ExTRI2; PMID 26305592
- GCG (glucagon): ExTRI2; PMID 34385262

Targets with no sign in the literature, given a positive sign by the database's default rules (1):
- RHO (rhodopsin): ExTRI2; PMID 28154160
